Fezf2: innate immunity interactions
Curated in InnateDB. Organism: Mus musculus.

Neurod2 interacts with Fezf2 (physical association; Fezf2 dna). chromatin immunoprecipitation assay, embryonic brain, PMID 26341353